MNXR202400: reaction in the MetaNetX namespace

Reaction: L-sepiapterin [side 1] + a dicarboxylate [side 2] = L-sepiapterin [side 2] + a dicarboxylate [side 1]
Mass and charge balanced. Transport between compartments.

The same reaction in each source database:
- Rhea 76079: L-sepiapterin(out) + a dicarboxylate(in) = L-sepiapterin(in) + a dicarboxylate(out)
